HLF: pathway-derived functional interactions
Reactome functional interaction network. Organism: Homo sapiens.

- HLF acts on [expression control] ANXA2, F8, F9, RUNX1, SNAI2.
- HLF is acted on by [expression control] CCNT2, CEBPB, E2F6, EGR1, EP300, FOS, GABPA, GATA1, GATA2, HDAC2, JUN, JUNB, JUND, MAFK, MAX, NFYB, REST, SMARCA4, SMARCB1, SPI1, TAL1, YY1.